# Pdk3, pyruvate dehydrogenase kinase, isoenzyme 3 (Mus musculus)

Lipid-related gene in the LIPID MAPS Proteome Database (LMP001656). Gene ID 236900. UniProt Q4FJR4.

Synonyms: 2610001M10Rik; AI035637
Map Location: X C3 X
GO function: ATP binding (IEA); protein serine/threonine kinase activity (IEA); pyruvate dehydrogenase (acetyl-transferring) kinase activity (IEA)
GO process: cellular response to fatty acid (IEA); cellular response to glucose stimulus (IEA); hypoxia-inducible factor-1alpha signaling pathway (IEA); peptidyl-serine phosphorylation (IEA); peroxisome proliferator activated receptor signaling pathway (IEA); regulation of acetyl-CoA biosynthetic process from pyruvate (IEA); regulation of glucose metabolic process (IEA); regulation of reactive oxygen species metabolic process (IEA)
GO component: mitochondrion (IDA)
Domains: Branched-chain alpha-ketoacid dehydrogenase kinase/Pyruvate dehydrogenase kinase, N-terminal; Histidine kinase-like ATPase, C-terminal domain; Signal transduction histidine kinase, core